Hhex (MGI:MGI:96086)
Organism: Mus musculus
Type: Gene Ontology causal activity model

Annotated activities:
- Hhex has chromatin binding; input Esm1 [direct assay: PMID 16764824]
- Hhex acts causally upstream of or within forebrain development (results in development of prosencephalon) [mutant phenotype: PMID 11291863]
- Hhex acts causally upstream of or within interkinetic nuclear migration [mutant phenotype: PMID 16364283]
- Hhex acts causally upstream of or within regulation of cell population proliferation (occurs in foregut diverticulum endoderm) [mutant phenotype: PMID 14736744]
- Hhex acts causally upstream of or within Notch signaling pathway [direct assay: PMID 25446530]
- Hhex acts causally upstream of or within endoderm development [mutant phenotype: PMID 16364283]
- Hhex acts causally upstream of or within tissue morphogenesis [mutant phenotype: PMID 21445260]
- Hhex acts causally upstream of or within B cell differentiation (results in acquisition of features of B cell) [mutant phenotype: PMID 12522149]
- Hhex acts causally upstream of or within vasculogenesis [mutant phenotype: PMID 15728128]
- Hhex acts causally upstream of or within primary lung bud formation [mutant phenotype: PMID 16364283]
- Hhex acts causally upstream of or within regulation of transcription by RNA polymerase II (input Nodal) [mutant phenotype: PMID 21445260]
- Hhex acts causally upstream of or within thyroid gland development [mutant phenotype: PMID 15581879]
- Hhex acts causally upstream of or within hepatic duct development (results in development of hepatic duct extrahepatic part) [mutant phenotype: PMID 17580084]
- Hhex acts causally upstream of or within forebrain morphogenesis [mutant phenotype: PMID 21445260]
- Hhex acts causally upstream of or within embryonic heart tube development (results in development of endocardial cushion) [mutant phenotype: PMID 15459110]
- Hhex acts causally upstream of or within regulation of transcription by RNA polymerase II (input Bmp2) [mutant phenotype: PMID 21445260]
- Hhex acts causally upstream of or within myeloid leukocyte differentiation [mutant phenotype: PMID 11027604]
- Hhex acts causally upstream of or within gallbladder development (results in development of gallbladder primordium) [mutant phenotype: PMID 17580084]
- Hhex acts causally upstream of or within regulation of transcription by RNA polymerase II (input Wnt3) [mutant phenotype: PMID 21445260]
- Hhex acts causally upstream of or within negative regulation of transcription by RNA polymerase II (occurs in epiblast cell; input Gsc) [direct assay: PMID 10804173]
- Hhex acts causally upstream of or within multicellular organism growth [mutant phenotype: PMID 21445260]
- Hhex acts causally upstream of or within signal transduction [mutant phenotype: PMID 21445260]
- Hhex acts causally upstream of or within hemopoiesis [mutant phenotype: PMID 15728128]
- Hhex acts causally upstream of or within embryonic organ development [mutant phenotype: PMID 16364283]
- Hhex acts causally upstream of or within animal organ morphogenesis [mutant phenotype: PMID 14736744]
- Hhex acts causally upstream of or within in utero embryonic development [mutant phenotype: PMID 21445260]
- Hhex acts causally upstream of or within hepatoblast differentiation (occurs in liver) [mutant phenotype: PMID 17580084]
- Hhex acts causally upstream of or within hepatocyte differentiation (occurs in foregut-midgut junction; results in acquisition of features of hepatocyte) [mutant phenotype: PMID 11027604]
- Hhex acts causally upstream of or within embryonic heart tube development (results in development of heart right ventricle) [mutant phenotype: PMID 15459110]
- Hhex acts causally upstream of or within pancreas development [mutant phenotype: PMID 16364283]
- Hhex acts causally upstream of or within forebrain development [mutant phenotype: PMID 10804184]
- Hhex acts causally upstream of or within liver development (results in development of foregut-midgut junction) [mutant phenotype: PMID 11027604]
- Hhex acts causally upstream of or within morphogenesis of an epithelium [mutant phenotype: PMID 17580084]
- Hhex acts causally upstream of or within forebrain development (results in development of forebrain) [mutant phenotype: PMID 15459110]
- Hhex acts causally upstream of or within common bile duct development (results in development of common bile duct) [mutant phenotype: PMID 17580084]
- Hhex acts causally upstream of or within negative regulation of transcription by RNA polymerase II (input Esm1) [direct assay: PMID 16764824]
- Hhex acts causally upstream of or within liver development (results in development of liver) [mutant phenotype: PMID 15459110]
- Hhex acts causally upstream of or within liver development [mutant phenotype: PMID 10804184]
- Hhex acts causally upstream of or within primitive streak formation [mutant phenotype: PMID 21445260]
Other statements:
- Hhex (located in cytoplasm (part of mammary gland epithelium; part of epithelial cell)) [direct assay: PMID 16854221]
- Hhex (located in nucleus (part of epithelial cell; part of mammary gland epithelium)) [direct assay: PMID 16854221]
- Hhex (located in nucleus) [direct assay: PMID 11044484]